Caption: LncRNA mediated non-canonical Hh pathway.
Paper: LncRNA BCAR4 wires up signaling transduction in breast cancer. Zhen Xing, et al. RNA Biol. 2015 Jul;12(7):681-689. PMC4615247, Figure 1
Pathway figure: LncRNA mediated non-canonical Hh pathway
